# GLUD2
Organism: Homo sapiens

Complexes listed under this subunit:
1. GLUD2 x6 [PDB; PDB:6g2u]
2. HT_SC_Cluster385: GLUD1, GLUD2 [Compleat]